Reaction: NADH + D-galactaro-1,5-lactone + H(+) = beta-D-galacturonate + NAD(+)
Mass and charge balanced.
Compounds:
- NADH (MNXM10; chebi:57945), C21H27N7O14P2, charge -2, SMILES NC(=O)C1=CN([C@@H]2O[C@H](COP(=O)([O-])OP(=O)([O-])OC[C@H]3O[C@@H](N4C=NC5=C4N=CN=C5N)[C@H](O)[C@@H]3O)[C@@H](O)[C@H]2O)C=CC1
- D-galactaro-1,5-lactone (MNXM145762; chebi:83383), C6H7O7, charge -1, SMILES O=C([O-])[C@H]1OC(=O)[C@H](O)[C@@H](O)[C@H]1O
- H(+) (MNXM1; mnx:PROTON), H, charge 1, SMILES [H+]
- beta-D-galacturonate (MNXM1106181; chebi:85312), C6H9O7, charge -1, SMILES O=C([O-])[C@H]1O[C@@H](O)[C@H](O)[C@@H](O)[C@H]1O
- NAD(+) (MNXM8; chebi:57540), C21H26N7O14P2, charge -1, SMILES NC(=O)C1=CC=C[N+]([C@@H]2O[C@H](COP(=O)([O-])OP(=O)([O-])OC[C@H]3O[C@@H](N4C=NC5=C4N=CN=C5N)[C@H](O)[C@@H]3O)[C@@H](O)[C@H]2O)=C1

The same reaction in each source database:
- KEGG: D-Galacturonate + NAD+ <=> D-Galactaro-1,5-lactone + NADH + H+
- MetaCyc: beta-D-galacturonate + NAD+ => D-galactaro-1,5-lactone + NADH + H+
- Rhea: beta-D-galacturonate + NAD(+) = D-galactaro-1,5-lactone + NADH + H(+)
- ModelSEED: NAD + galacturonate = NADH + H+ + 1,5-galactarolactone

Names: D-galacturonate:NAD+ 1-oxidoreductase; uronate dehydrogenase
EC numbers: 1.1.1.203 (uronate dehydrogenase)
Source identifiers: KEGG R10841, MetaCyc URONATE-DEHYDROGENASE-RXN, Rhea 22404, ModelSEED rxn47419
MetaNetX MNXR114156
